Pten (MGI:MGI:109583)
GO-CAM causal activity model. Organism: Mus musculus.

Annotated activities:
- Pten acts causally upstream of or within negative regulation of cell population proliferation [genetic interaction, mutant phenotype: PMID 16027168, PMID 16027169]
- Pten acts causally upstream of or within regulation of cell cycle (occurs in fibroblast) [genetic interaction: PMID 18332125]
- Pten acts causally upstream of or within negative regulation of phosphatidylinositol 3-kinase/protein kinase B signal transduction (occurs in epithelium of epididymis) [mutant phenotype: PMID 25512490]
- Pten acts causally upstream of or within regulation of synaptic transmission, GABAergic [mutant phenotype: PMID 24875179]
- Pten acts causally upstream of or within prostate gland growth (occurs in prostate epithelium) [mutant phenotype: PMID 15994948]
- Pten acts causally upstream of or within regulation of myeloid cell apoptotic process [mutant phenotype: PMID 9990064]
- Pten acts causally upstream of or within regulation of axon regeneration [genetic interaction: PMID 24733831]
- Pten acts causally upstream of or within heart development (results in development of heart) [mutant phenotype: PMID 15755804]
- Pten acts causally upstream of or within central nervous system development [mutant phenotype: PMID 12091320]
- Pten acts causally upstream of or within negative regulation of myelination [mutant phenotype: PMID 20448149]
- Pten acts causally upstream of or within regulation of B cell apoptotic process [mutant phenotype: PMID 9990064]
- Pten acts causally upstream of or within endothelial cell migration [mutant phenotype: PMID 16107612]
- Pten acts causally upstream of or within cellular response to decreased oxygen levels [direct assay: PMID 24875179]
- Pten acts causally upstream of or within angiogenesis [mutant phenotype: PMID 16107612]
- Pten acts causally upstream of or within cellular response to hypoxia [direct assay: PMID 24875179]
- Pten acts causally upstream of or within negative regulation of phosphatidylinositol 3-kinase/protein kinase B signal transduction [mutant phenotype, sequence orthology: PMID 20448149, PMID 26280536]
- Pten acts causally upstream of or within positive regulation of apoptotic signaling pathway [mutant phenotype: PMID 9778245]
- Pten acts causally upstream of or within positive regulation of ERK1 and ERK2 cascade [mutant phenotype: PMID 25512490]
- Pten acts causally upstream of or within cardiac muscle tissue development [mutant phenotype: PMID 16107612]
- Pten acts causally upstream of or within negative regulation of epithelial cell proliferation (occurs in prostate epithelium) [mutant phenotype: PMID 15994948]
- Pten acts causally upstream of or within cell migration [mutant phenotype: PMID 12091320]
- Pten has phosphatidylinositol-3,4,5-trisphosphate 3-phosphatase activity [direct assay: PMID 9778245]
- Pten has protein binding; input Dlg1; occurs in myelinating Schwann cell; occurs in sciatic nerve [physical interaction: PMID 20448149]
- Pten has protein binding; input Trp53 [physical interaction: PMID 18332125]
- Pten has ubiquitin-specific protease binding [sequence orthology: PMID 26280536]
Other statements:
- Pten (located in cytoplasm (part of fibroblast)) [direct assay: PMID 18562292]
- Pten (located in cytoplasm (part of prostate epithelium)) [direct assay: PMID 14522255]
- Pten (located in cytoplasm (part of prostate stroma)) [direct assay: PMID 14522255]
- Pten (located in nucleus (part of fibroblast)) [direct assay: PMID 18562292]
- Pten (located in nucleus (part of prostate epithelium)) [direct assay: PMID 14522255]
- Pten (located in nucleus (part of prostate stroma)) [direct assay: PMID 14522255]